Pathway figure: Molecular events involved in the response of MCs to mediators produced by cell damage and stress
Paper: Signal Transduction Pathways Activated by Innate Immunity in Mast Cells: Translating Sensing of Changes into Specific Responses. Zyanya P. Espinosa-Riquer, et al. Cells. 2020 Nov;9(11):2411. PMC7693401, Figure 4
Text mining of the figure suggests these Homo sapiens genes: HMGB1, IL33, TLR4, ST2, HIF1A, MYD88, FYN, TNF

Caption: Molecular events involved in the response of MCs to mediators produced by cell damage and stress. HMGB1, IL-33, adenosine and ATP are the best-characterized alarmins able to activate MCs after tissue damage. Together with hypoxic microenvironment, those signals activate distinct signaling pathways leading to cytokine production in MCs. Binding of HMGB1 to RAGE leads to the activation of the MyD88-dependent signaling pathway leading to NFκB transcription factor and promotes the production of TNF and IL-1β. IL-33 activates ST2 receptor and also triggers the MyD88-dependent signaling pathway. Downstream effectors of MyD88 (MK2/3) are essential for the secretion of IL-6 and IL-13. In addition, IL-33 favors the production of TNF with the participation of ERK and PI3K. ATP activates P2X7 purinoreceptors and induces calcium influx with the consequent degranulation. Activation of adenosine A3 receptor by adenosine triggers ERK and PI3K and promotes the production of inflammatory and angiogenic mediators. Hypoxia leads to the stabilization of HIF1α, production of ROS and Fyn -dependent VEGF and IL-6 secretion. ROS production promotes the glutathionylation (GSH) and translocation of the α1c subunit of Cav1.2 L-type voltage-dependent Ca2+ channels (LVDCCs) from intracellular pools to plasma membrane. ROS and calcium entry promote the accumulation of CCL2 mRNA to, finally, induce the secretion of that chemokine. Stimulation pathways are represented with solid lines, whereas putative pathways are shown in dashed lines. Created with Biorender.com.
